Relations of Homo sapiens CRYZ in HumanCyc, through Pathway Commons
The pairs below are inferred automatically from reactions and complexes. Any citations are for those, not for the pair itself.

CRYZ controls consumption of quinone.
CRYZ controls production of semiquinone.